# (Glc)1 (Glc6Ac)1 (Man6Ac)1 (*)2
KEGG glycan G12855

Properties
- Composition: (Glc)1 (Glc6Ac)1 (Man6Ac)1 (*)2

Cross-references
- GlyTouCan: G08707KZ
- JCGGDB: JCGG-STR018851

References
- Ridout M et al. Synergistic interactions between the genetically modified bacterial polysaccharide P2 and carob or konjac mannan. Carbohydr Res 339:2233-9 (2004) PMID:15337451
